Adap2: innate immunity interactions
Curated in InnateDB. Organism: Mus musculus.

Stat4 interacts with Adap2 (transcriptional regulation; Adap2 dna). chromatin immunoprecipitation array, T cell, PMID 19710469